Activated AKT/ERK/PI3K pathway leads to increased，Vascular endothelial dysfunction
Key event relationship 3024, AOP-Wiki
Upstream event: Activated AKT/ERK/PI3K pathway
Downstream event: increased，Vascular endothelial dysfunction

Part of:
- The AOP framework on ROS-mediated oxidative stress induced vascular disrupting effects (AOP 511)